Complex: ygaZH putative valine exporter complex
Organism: Escherichia coli K-12
Complex Portal accession: CPX-5888
Also called: L-valine efflux transporter YgaH/Z complex

Putative transmembrane exporter of branched chain amino acids, such as L-valine ( 2-amino-3-methylbutanoic acid) .

Gene Ontology: L-valine transmembrane transporter activity (GO:0005304); L-amino acid efflux transmembrane transporter activity (GO:0034639); L-valine transmembrane transport (GO:1903785); transmembrane transporter complex (GO:1902495)

Components:
1. ygaH (Uncharacterized protein YgaH, UniProt P43667)
2. ygaZ (Inner membrane protein YgaZ, UniProt P76630)

Ligands: L-valine (CHEBI:16414)
Evidence: biological system reconstruction evidence based on inference from background scientific knowledge used in manual assertion (ECO:0005547)